Relations of Homo sapiens GAPDHP36 in Comparative Toxicogenomics Database, through Pathway Commons

GAPDHP36 is affected by S-(1,2-dichlorovinyl)-L-cysteine [PMID 35811015]; lipopolysaccharide [PMID 35811015].